Pathway figure: IL23 signaling in Crohn’s disease
Paper: Role of the IL23/IL17 Pathway in Crohn’s Disease. Heike Schmitt, et al. Front Immunol. 2021;12:622934. PMC8042267, F1
Text mining of the figure suggests these Homo sapiens genes: STAT3, STAT4, IL17A, IL22, IL23R, IL12RB1, IL12RB2

Caption: IL23 signaling in Crohn’s disease. IL23 is a heterodimer consisting of the unique subunits p19 and p40, the latter is shared with IL12. IL23 signals through its heterodimeric receptor complex consisting of the two subunits IL12Rβ1 and IL23R whereas IL23R is the unique subunit and IL-12Rβ1 shares the IL12 receptor complex. The IL23R complex signals through JAK kinase and STAT transcription factors. IL23 binding to its receptor activates Jak2 and Tyk2 kinases which then phosphorylates the receptor to form a docking site leading to the subsequent phosphorylation of STAT3 for the p19 subunit and STAT4 for the p40 subunit. IL23R signaling activates several pathways leading to transcription of several effector cytokine genes in CD including IL17A, IL17F and IL22.
